Ortholog: serine/threonine-protein kinase SRPK3
KEGG ortholog K08832
Symbol: SRPK3, STK23
EC: 2.7.11.1

Diseases
* X-linked intellectual developmental disorder (H00480)

Functional classification
* KEGG Orthology (KO) > Brite Hierarchies > Protein families: metabolism > Protein kinases
* Enzymes > 2. Transferases > 2.7  Transferring phosphorus-containing groups > 2.7.11  Protein-serine/threonine kinases > 2.7.11.1  non-specific serine/threonine protein kinase
* Protein kinases > Serine/threonine kinases: CMGC group > SRPK family [OT]

Genes in model organisms
* Homo sapiens (human): SRPK3
* Mus musculus (house mouse): Srpk3
* Saccharomyces cerevisiae (budding yeast): SKY1
* Arabidopsis thaliana (thale cress): AT2G17530, AT3G44850, SRPK4, AT4G35500, AT5G22840
* Rattus norvegicus (rat): Srpk3
* Danio rerio (zebrafish): srpk3, si:ch211-220i18.4
* Schizosaccharomyces pombe (fission yeast): dsk1
* Oryza sativa japonica (Japanese rice): 4334107, 4347794

References
* Nakagawa O et al. Centronuclear myopathy in mice lacking a novel muscle-specific protein kinase transcriptionally regulated by MEF2. Genes Dev 19:2066-77 (2005) doi:10.1101/gad.1338705
